ZRANB1
Type: protein
Organism: Homo sapiens
Identifier: Q9UGI0
Protein name: Ubiquitin thioesterase ZRANB1

Curated causal relations that act on it:
AKT1 (RAC-alpha serine/threonine-protein kinase) up-regulates the activity of ZRANB1 by phosphorylation at Ser78 (SARPRVKsSYSMENA), Thr117 (QRRTRSPtESPQSSG).
  Evidence (PMID 29748601; Homo sapiens, HEK-293 cell): Our findings also identify an essential role for activation of Trabid by AKT-mediated phosphorylation at Ser78/Thr117 in negatively regulating Twist1 signaling, which further provides insights into the mechanisms by which Trabid regulates Twist1 ubiquitination.

CSNK1A1 (Casein kinase I isoform alpha) up-regulates the activity of ZRANB1 by phosphorylation at Ser209 (RWRGSCSsGNSQRRS), Thr35 (RAQRPSGtIITEDPF).
  Evidence (PMID 30686098; Homo sapiens, HEK-293 cell): Interestingly, ZRANB1 is phosphorylated at Thr35, and Ser209 residues by CSNK1A1, and this phosphorylation activates its deubiquitinating activity.